Pathway figure: Drosophila Toll is a stress sensor
Paper: Innate immune responses to lysosomal nucleic acid stress. Kensuke Miyake, et al. J Biochem. 2025 Aug;178(2). PMC12319223, F5

Caption: Drosophila Toll is a stress sensor. Drosophila Toll is activated during infections. Fungal infections cleave pro-Spätzle into its active form. The resultant Spätzle-Toll interaction induces antimicrobial peptide production, underscoring the role of Toll as a stress sensor. Meanwhile, PGRPs function as dedicated pathogen sensors by binding bacterial peptidoglycans and activating either the Toll or IMD pathway. Thus, Drosophila employs both pathogen- and stress-sensing mechanisms to combat infections
